Data on one enzyme class from the literature (BRENDA) (part 3 of 3)
Reaction: cyclic di-3',5'-guanylate + H2O = 5'-phosphoguanylyl(3'->5')guanosine
Natural substrates and products in Xanthomonas campestris pv. campestris: c-di-GMP + H2O -> ? [He 2009]
Specific activity in Xanthomonas campestris pv. campestris: Xanthomonas campestris XC1 wild-type activity 100%, Xanthomonas campestris XC1 mutant lacking ravR 62%, Xanthomonas campestris XC1 mutant lacking ravR transformed with GGDEFEAL fusion domain almost 100%, Xanthomonas campestris XC1 mutant lacking ravR transformed with GGDEF domain 62%, Xanthomonas campestris XC1 mutant lacking ravR transformed with EAL domain almost 100%, Xanthomonas campestris XC1 mutant lacking ravR transformed with mutated EAL domain (DAA): 62% [He 2009]
Variants in Xanthomonas campestris pv. campestris: DAA (EAL domain of ravR mutated (DAA): key residues E and L are substituted by D and A) [He 2009]
Subunits in Xanthomonas campestris pv. campestris: Xcc1959 encodes a GGDEF and EAL fusion domain protein with two PAS domains [He 2009]
Cloning in Xanthomonas campestris pv. campestris: DNA fragments encoding GGDEF (1-172 aa) and GGDEF-EAL domain (10-426 aa) amplified separately and fused to the GST coding region in pGEX-6p-1, transformation of Escherichia coli BL21. Deletion of Xcc1959 in Xcc strain XC1 or 8004 had no significant effect on virulence factor production in vitro [He 2009]; mutated DAA domain cloned in expression vector pLAFR3 (lac promoter) for complementation analysis in a Xanthomonas campestris XC1 mutant lacking ravR. Deletion of ravR results in decreased virulence factor production. RavS and RavR constitute a two-component regulatory system (ravS gene deleted inframe in Xanthomonas campestris strains XC1 and 8004): no effect on bacterial growth in YEB and LB medium, similar phenotype changes compared to Xanthomonas campestris XC1 mutant lacking ravR. RavR is a c-di-GMP phosphodiesterase: fusionated domains GGDEF and EAL (cloned separately into the expression vector pLAFR3 for in trans expression in the mutant deltaravR). RavS/RavR 2-component system regulates diverse functions in Xanthomonas campestris XC1 [He 2009]
Purification in Xanthomonas campestris pv. campestris: GGDEF domain and GGDEF-EAL fusion domains: GST-affinity chromatography [He 2009]
Function in Bdellovibrio bacteriovorus: Bd1817 lacks the active-site tyrosine present in most HD-GYP family members [Lovering 2011]; physiological function (the fold and active site of the HD-GYP domain are different from those of EAL proteins, and restricted access to the active-site cleft is indicative of a different mode of activity regulation. The region encompassing the GYP motif has a novel conformation and is surface exposed and available for complexation with binding partners, including GGDEF proteins. Structure of the GYP motif and structure-function relationship. Mechanistic implications for HD-GYP family proteins) [Lovering 2011]
Crystal structure in Bdellovibrio bacteriovorus: crystals are grown by hanging-drop method at 18°C using 0.001 ml of protein solution mixed with an equal volume of reservoir solution, varying conditions using 0.1 M bis-Tris, pH 5.5, 0.2-0.4 M ammonium acetate, 25% w/v PEG 3350, with or without 20% v/v DMSO or 2.1 M DL-malic acid, pH 7.0, X-ray diffraction structure determination and analysis at 2.5 A resolution [Lovering 2011]
Cloning in Bdellovibrio bacteriovorus: sequence comparisons, comparative transcriptional profiling of Bd1817 expression [Lovering 2011]
Variants in Vibrio parahaemolyticus: D224A (mutation in HDDDF motif, decrease in activity) [Kim 2007]; D225A (mutation in HDDDF motif, strong decrease in activity) [Kim 2007]; E350A (mutation in EAL motif, almost complete loss of activity) [Kim 2007]; F226A (mutation in HDDDF motif, activity similar to wild-type) [Kim 2007]; removal of the EAL domain reverses enzyme activity, converting it to an inhibitor of swarming and activator of cps gene expression [Kim 2007]
Cloning in Vibrio parahaemolyticus: overexpression is sufficient to induce lateral flagellar gene expression in liquid, decrease biofilm formation, decrease cps gene expression, and suppress the DeltascrABC phenotype [Kim 2007]
Function in Aliivibrio fischeri: malfunction (overexpression of BinA enhances motility. Disruption or deletion of binA increased biofilm formation in culture and leads to increased cellulose production. The phenotypes of the DELTAbinA mutant strain can be disrupted by insertions in genes in the bacterial cellulose biosynthesis cluster, suggesting that cellulose production is negatively regulated by Bin A) [Bassis 2010]; physiological function (a key regulator of biofilm formation in bacteria is the intracellular signaling molecule cyclic diguanylate. Cyclic-di-GMP phosphodiesterase BinA negatively regulates cellulose-containing biofilms in Vibrio fischeri, BinA functions as a phosphodiesterase, its activity depends on the EAL domain, and cyclic di-GMP activates cellulose biosynthesis) [Bassis 2010]
Expression in Aliivibrio fischeri: up-regulated (overexpression of the syp regulator sypG induces binA expression) [Bassis 2010]
Variants in Aliivibrio fischeri: disruption or deletion of binA increased biofilm formation in culture and leads to increased cellulose production. The phenotypes of the DELTAbinA mutant strain can be disrupted by insertions in genes in the bacterial cellulose biosynthesis cluster [Bassis 2010]
Cloning in Aliivibrio fischeri: overexpression of BinA in Vibrio fischeri enhancing motility. Expression of wild-type and mutant enzymes in Escherichia coli [Bassis 2010]
Function in Brucella melitensis: malfunction (deletion of bpdA results in a dramatic decrease in flagellar promoter activities, and a flagellar mutant shows similar phenotypes to the bpdA and bpdB mutant strains in mouse models of infection. Genes bpdA and bpdB mutants exhibit decreased dissemination within immunocompetent mice) [Petersen 2011]; physiological function (Brucella melitensis cyclic di-GMP phosphodiesterase BpdA controls expression of flagellar genes, regulation of flagella in Brucella melitensis via cyclic-di-GMP) [Petersen 2011]
Variants in Brucella melitensis: deletion of bpdA results in a dramatic decrease in flagellar promoter activities, and a flagellar mutant shows similar phenotypes to the bpdA and bpdB mutant strains in mouse models of infection. Genes bpdA and bpdB mutants exhibit decreased dissemination within immunocompetent mice. Flagellar transcription is strongly downregulated in the bpdA mutant [Petersen 2011]
Cloning in Brucella melitensis: Flagellar promoter analysis in the bpdA, bpdB, and cgsB mutants using a luminescent reporter system. Expression in Vibrio parahaemolyticus strain LM5984 [Petersen 2011]
Substrates and products in Burkholderia pseudomallei: cyclic di-3',5'-guanylate + H2O -> 5'-phosphoguanylyl(3'-5')guanosine [Lee 2010]
Function in Burkholderia pseudomallei: physiological function (CdpA from Burkholderia pseudomallei is involved in autoaggregation, flagellum synthesis, motility, biofilm formation, cell invasion, and cytotoxicity) [Lee 2010]
Cofactors in Komagataeibacter xylinus: heme (enzyme is regulated via reversible binding of O2 to the heme. Apo-enzyme has less than 2% of phosphodiesterase activity of holo-enzyme. The rate of enzyme autoxidation is the slowest observed so far for this type of heme protein with half-life above 12 h) [Chang 2001]
Metals and ions in Komagataeibacter xylinus: Iron (heme protein with remarkable stability against electron transfer to O2. Oxy-enzyme is only 30% oxidized to the ferric form after 8 h in airsaturated Tris buffer pH 8.0, 23°C) [Chang 2001]
Subunits in Xanthomonas axonopodis: the HD-GYP phosphodiesterase domain of RpfG, which is part of a system necessary for the diffusible signalling factor dependent production of extracellular pathogenicity, interacts directly with diguanylate cyclase GGDEF domain-containing proteins. Physical linkage between quorum-sensing and cyclic diguanylate signalling pathways [Andrade 2006]
Natural substrates and products in Pseudomonas fluorescens: phosphodiesterase RapA is an inhibitor of biofilm formation in response to limiting phosphate supply. Enzyme lowers the levels of cyclic diguanylate which in turn inhibits the secretion of protein LapA required fro biofilm formation [Monds 2007]
Natural substrates and products in Persephonella marina EX-H1: cyclic di-3',5'-guanylate + H2O -> 5'-phosphoguanylyl(3'->5')guanosine (product: final product is GMP) [Bellini 2014]
Substrates and products in Persephonella marina EX-H1: substrate and product binding structures, overview [Bellini 2014]
Natural substrates and products in Thermotoga maritima ATCC 43589 / Thermotoga maritima DSM 3109: 3',5'-di-cGMP + H2O -> 5'-phosphoguanylyl-(3'->5')guanosine [Miner 2016]; 5'-phosphoguanylyl-(3'->5')guanosine + H2O -> 2 5'-GMP [Miner 2016]
Function in Pseudomonas putida: physiological function (a bifA mutant displays increased biofilm and pellicle formation, cell aggregation in liquid medium and decreased starvation-induced biofilm dispersal relative to the wild type. The mutation does not affect swarming motility. The hyperadherent phenotype of the mutant correlates with a general increase in cyclic diguanylate levels, Congo Red-binding exopolysaccharide production and transcription of the adhesin-encoding lapA gene. Integrity of the EAL motif and a modified GGDEF motif are crucial for BifA activity. c-Di-GMP depletion by overexpression of a heterologous cyclic di-GMP phosphodiesterase in the mutant restores wild-type biofilm dispersal and lapA expression) [Jimenez-Fernandez 2015]
Function in Mycobacterium tuberculosis variant bovis: physiological function (deletion or overexpression of phosphodiesterase leads to changes in pellicle production, cellular protein profiles, lipid production, resistance to nitrosative stress and maintenance in lungs and spleens of infected immunocompetent BALB/mice) [Flores-Valdez 2015]
Function in Burkholderia lata: physiological function (mutation of RpfR causes a reduction in growth on CPG agar and swimming motility as well as a rough colony morphology on Congo red agar. The mutant strain displays reduced secretion of N-acyl homoserine lactones and produces significantly more biofilm than the parent strain. The overproduced biofilm contains a filamentous structure) [Jung 2017]
Function in Pseudomonas savastanoi pv. savastanoi: physiological function (deletion of the BifA gene results in decreased swimming motility. Overexpression of BifA has a positive impact on swimming motility and negatively affects biofilm formation. Deletion of BifA results in reduced fitness and virulence of the microbes in olive plants. Olive plants infected with green fluorescent protein (GFP-)tagged Pseudomonas savastanoi cells display an altered spatial distribution of mutant cells inside olive knots compared with the wild-type strain) [Aragon 2015]
Function in Pseudomonas syringae pv. tomato: physiological function (deletion of the BifA gene results in decreased swimming motility and inhibits swarming motility. Deletion of BifA results in reduced fitness and virulence of the microbes in tomato plants) [Aragon 2015]
Natural substrates and products in Pseudomonas fluorescens Pf0-1: phosphodiesterase RapA is an inhibitor of biofilm formation in response to limiting phosphate supply. Enzyme lowers the levels of cyclic diguanylate which in turn inhibits the secretion of protein LapA required fro biofilm formation [Monds 2007]
Natural substrates and products in Vibrio cholerae serotype O1 El Tor C6706: cyclic di-3',5'-guanylate + H2O -> 5'phosphoguanylyl(3'-5')guanosine [Hammer 2009]
Natural substrates and products in Xanthomonas campestris pv. campestris XC1: c-di-GMP + H2O -> ? [He 2009]
Substrates and products in Burkholderia pseudomallei KHW: cyclic di-3',5'-guanylate + H2O -> 5'-phosphoguanylyl(3'-5')guanosine [Lee 2010]
Natural substrates and products in Shewanella oneidensis MR-1 / ATCC 700550: cyclic di-3',5'-guanylate + H2O -> 5'-phosphoguanylyl(3'->5')guanosine [Chao 2013]

Enzyme: EC 3.1.4.52: cyclic-guanylate-specific phosphodiesterase.
Protein in Xanthomonas campestris pv. campestris: XCC2019 (Q8P947), XCC1959 (Q8P9A5) (strain ATCC33913) [He 2009]
Names used in Xanthomonas campestris pv. campestris: PdeA (containing HD-GYP or EAL domains (associated with c-di-GMP degradation), RavR (Xcc1958, originally named RdeA) encodes a response regulator with an GGDEFEAL fusion domain, RavS (regulation of adaptation and virulence, sensor) encoded by Xcc1960. ravS and ravR belong to the same operon in strain XC1) [He 2009]; PdeA (containing HD-GYP or EAL domains (associated with cyclic di-3',5'-guanylate degradation), RavR (Xcc1958, originally named PdeA) encodes a response regulator with an GGDEF-EAL fusion domain, RavS (regulation of adaptation and virulence, sensor) encoded by Xcc1960, in the genome of Xanthomonas campestris pv. campestris strain ATCC33913) [He 2009]; Putative uncharacterized protein [He 2009]; RavR [He 2009]
Protein in Bdellovibrio bacteriovorus: Bd1817 (Q6MM30) [Lovering 2011]
Names used in Bdellovibrio bacteriovorus: Bd1817 [Lovering 2011]; cyclic-di-GMP phosphodiesterase [Lovering 2011]; EAL [Lovering 2011]; HD-GYP [Lovering 2011]
Protein in Vibrio parahaemolyticus: isoform ScrG, contains GGDEF and EAL domains [Kim 2007]
Names used in Vibrio parahaemolyticus: ScrG [Kim 2007]
Protein in Aliivibrio fischeri: gene binA [Bassis 2010]
Names used in Aliivibrio fischeri: BinA [Bassis 2010]; cyclic-di-GMP phosphodiesterase [Bassis 2010]
Protein in Brucella melitensis: genes bpdA and bpdB [Petersen 2011]
Names used in Brucella melitensis: BpdA [Petersen 2011]; BpdB [Petersen 2011]; cyclic di-GMP phosphodiesterase [Petersen 2011]
Protein in Burkholderia pseudomallei: studied in [Lee 2010]
Names used in Burkholderia pseudomallei: c-di-GMP-specific PDE [Lee 2010]; CdpA [Lee 2010]; cyclic di-GMP phosphodiesterase [Lee 2010]
Protein in Komagataeibacter xylinus: isoform A1 [Chang 2001]
Names used in Komagataeibacter xylinus: PDEA1 [Chang 2001]
Protein in Xanthomonas axonopodis: studied in [Andrade 2006]
Names used in Xanthomonas axonopodis: RpfG [Andrade 2006]
Protein in Pseudomonas fluorescens: conditional expression of phosphodiesterase RapA upon exposure to phosphate. Expression is mediated by the Pho regulon [Monds 2007]
Names used in Pseudomonas fluorescens: RapA [Monds 2007]
Protein in Persephonella marina EX-H1: gene perma_0986 [Bellini 2014]
Protein in Thermotoga maritima ATCC 43589 / Thermotoga maritima DSM 3109: TM_0186 (Q9WY30) [Miner 2016]
Protein in Pseudomonas putida: studied in [Jimenez-Fernandez 2015]
Names used in Pseudomonas putida: BifA [Jimenez-Fernandez 2015]
Protein in Mycobacterium tuberculosis variant bovis: A0A0H3M3N9 [Flores-Valdez 2015]
Names used in Mycobacterium tuberculosis variant bovis: BCG_1419c [Flores-Valdez 2015]
Protein in Burkholderia lata: studied in [Jung 2017]
Names used in Burkholderia lata: RpfR [Jung 2017]
Protein in Pseudomonas savastanoi pv. savastanoi: studied in [Aragon 2015]
Names used in Pseudomonas savastanoi pv. savastanoi: BifA [Aragon 2015]
Protein in Pseudomonas syringae pv. tomato: studied in [Aragon 2015]
Names used in Pseudomonas syringae pv. tomato: BifA [Aragon 2015]
Protein in Pseudomonas fluorescens Pf0-1: conditional expression of phosphodiesterase RapA upon exposure to phosphate. Expression is mediated by the Pho regulon [Monds 2007]
Protein in Vibrio cholerae serotype O1 El Tor C6706: studied in [Hammer 2009]
Protein in Xanthomonas campestris pv. campestris XC1: XCC2019 (Q8P947) [He 2009]
Protein in Burkholderia pseudomallei KHW: studied in [Lee 2010]
Protein in Shewanella oneidensis MR-1 / ATCC 700550: pdeB (Q8EJM6) (PNNL strain, gene pdeB) [Chao 2013]
Protein in Xanthomonas campestris pv. campestris ATCC 33913: strain ATCC33913 [He 2009]
Protein in Xanthomonas campestris pv. campestris X1: XCC1959 (Q8P9A5) [He 2009]
Protein in Clostridioides difficile 360: gene pdeH [Gao 2014]
Protein in Pseudomonas aeruginosa ATCC 15692: rocR (Q9HX69) [Zheng 2016]
Protein in Pseudomonas putida KT2442: studied in [Jimenez-Fernandez 2015]
Protein in Pseudomonas syringae pv. tomato DC3000: studied in [Aragon 2015]

References:
[Chang 2001] Chang, A.L.; Tuckerman, J.R.; Gonzalez, G.; Mayer, R.; Weinhouse, H.; Volman, G.; Amikam, D.; Benziman, M.; Gilles-Gonzalez, M.A. Phosphodiesterase A1, a regulator of cellulose synthesis in Acetobacter xylinum, Is a heme-based sensor (2001), Biochemistry, 40, 3420-3426.
[Kim 2007] Kim, Y.K.; McCarter, L.L. ScrG, a GGDEF-EAL protein, participates in regulating swarming and sticking in Vibrio parahaemolyticus (2007), J. Bacteriol., 189, 4094-4107.
[Andrade 2006] Andrade, M.O.; Alegria, M.C.; Guzzo, C.R.; Docena, C.; Rosa, M.C.P.; Ramos, C.H.I.; Farah, C.S. The HD-GYP domain of RpfG mediates a direct linkage between the Rpf quorum-sensing pathway and a subset of diguanylate cyclase proteins in the phytopathogen Xanthomonas axonopodis pv citri (2006), Mol. Microbiol., 62, 537-551.
[Monds 2007] Monds, R.D.; Newell, P.D.; Gross, R.H.; O'Toole, G.A. Phosphate-dependent modulation of c-di-GMP levels regulates Pseudomonas fluorescens Pf0-1 biofilm formation by controlling secretion of the adhesin LapA (2007), Mol. Microbiol., 63, 656-679.
[Hammer 2009] Hammer, B.K.; Bassler, B.L. Distinct sensory pathways in Vibrio cholerae El Tor and classical biotypes modulate cyclic dimeric GMP levels to control biofilm formation (2009), J. Bacteriol., 191, 169-177.
[He 2009] He, Y.W.; Boon, C.; Zhou, L.; Zhang, L.H. Co-regulation of Xanthomonas campestris virulence by quorum sensing and a novel two-component regulatory system RavS/RavR (2009), Mol. Microbiol., 71, 1464-1476.
[Lee 2010] Lee, H.S.; Gu, F.; Ching, S.M.; Lam, Y.; Chua, K.L. CdpA is a Burkholderia pseudomallei cyclic di-GMP phosphodiesterase involved in autoaggregation, flagellum synthesis, motility, biofilm formation, cell invasion, and cytotoxicity (2010), Infect. Immun., 78, 1832-1840.
[Bassis 2010] Bassis, C.M.; Visick, K.L. The cyclic-di-GMP phosphodiesterase BinA negatively regulates cellulose-containing biofilms in Vibrio fischeri (2010), J. Bacteriol., 192, 1269-1278.
[Petersen 2011] Petersen, E.; Chaudhuri, P.; Gourley, C.; Harms, J.; Splitter, G. Brucella melitensis cyclic di-GMP phosphodiesterase BpdA controls expression of flagellar genes (2011), J. Bacteriol., 193, 5683-5691.
[Lovering 2011] Lovering, A.L.; Capeness, M.J.; Lambert, C.; Hobley, L.; Sockett, R.E. The structure of an unconventional HD-GYP protein from Bdellovibrio reveals the roles of conserved residues in this class of cyclic-di-GMP phosphodiesterases (2011), mBio, 2, e00163.
[Gao 2014] Gao, X.; Dong, X.; Subramanian, S.; Matthews, P.M.; Cooper, C.A.; Kearns, D.B.; Dann, C.E. Engineering of Bacillus subtilis strains to allow rapid characterization of heterologous diguanylate cyclases and phosphodiesterases (2014), Appl. Environ. Microbiol., 80, 6167-6174.
[Chao 2013] Chao, L.; Rakshe, S.; Leff, M.; Spormann, A.M. PdeB, a cyclic Di-GMP-specific phosphodiesterase that regulates Shewanella oneidensis MR-1 motility and biofilm formation (2013), J. Bacteriol., 195, 3827-3833.
[Bellini 2014] Bellini, D.; Caly, D.L.; McCarthy, Y.; Bumann, M.; An, S.Q.; Dow, J.M.; Ryan, R.P.; Walsh, M.A. Crystal structure of an HD-GYP domain cyclic-di-GMP phosphodiesterase reveals an enzyme with a novel trinuclear catalytic iron centre (2014), Mol. Microbiol., 91, 26-38.
[Miner 2016] Miner, K.D.; Kurtz, D.M. Active site metal occupancy and cyclic di-GMP phosphodiesterase activity of Thermotoga maritima HD-GYP (2016), Biochemistry, 55, 970-979 .
[Zheng 2016] Zheng, Y.; Tsuji, G.; Opoku-Temeng, C.; Sintim, H.O. Inhibition of P. aeruginosa c-di-GMP phosphodiesterase RocR and swarming motility by a benzoisothiazolinone derivative (2016), Chem. Sci., 7, 6238-6244 .
[Jimenez-Fernandez 2015] Jimenez-Fernandez, A.; Lopez-Sanchez, A.; Calero, P.; Govantes, F. The c-di-GMP phosphodiesterase BifA regulates biofilm development in Pseudomonas putida (2015), Environ. Microbiol. Rep., 7, 78-84 .
[Flores-Valdez 2015] Flores-Valdez, M.A.; Aceves-Sanchez, M.d.e. .J.; Pedroza-Roldan, C.; Vega-Dominguez, P.J.; Prado-Montes de Oca, E.; Bravo-Madrigal, J.; Laval, F.; Daffe, M.; Koestler, B.; Waters, C.M. The cyclic di-GMP phosphodiesterase gene Rv1357c/BCG1419c affects BCG pellicle production and in vivo maintenance (2015), IUBMB Life, 67, 129-138 .
[Jung 2017] Jung, H.I.; Kim, Y.J.; Lee, Y.J.; Lee, H.S.; Lee, J.K.; Kim, S.K. Mutation of the cyclic di-GMP phosphodiesterase gene in Burkholderia lata SK875 attenuates virulence and enhances biofilm formation (2017), J. Microbiol., 55, 800-808 .
[Aragon 2015] Aragon, I.; Perez-Mendoza, D.; Gallegos, M.; Ramos, C. The c-di-GMP phosphodiesterase BifA is involved in the virulence of bacteria from the Pseudomonas syringae complex (2015), Mol. Plant Pathol., 16, 604-615 .